Caption: Schematic representation of Nrf2 signaling in homeostasis and a deregulated environment. (A) Oxidative molecules (e.g., ROS and RNS) produced by cellular respiration or neurotransmission activate the protective antioxidant pathway by dissociation of the Nrf2/KEAP1 complex. When dissociated from the cytosolic protein KEAP1, Nrf2 translocates to the cell nucleus, triggering the expression of several homeostatic genes with the ARE sequence in their promoters, including GPx, SOD, HO-1, GST, and CAT. When inactivated, Nrf2 is sequestered by KEAP1 and targeted for ubiquitination and proteasomal degradation. (B) Altered homeostasis promotes excessive ROS/RNS production that can activate glial cells (astrocytes and microglia) that release proinflammatory and danger molecules patterns, which disrupts neuronal communication and the nature of glial activities. Green arrows represent activation and truncated red lines, inhibition (abbreviations: ACh, acetylcoline; DA, dopamine; CAT, catalase; Glu, glutamate; GPx, Glutathione Peroxidase; GST, glutathione S-transferase; HO-1, heme oxigenase 1; RNS, reactive nitrogen species; ROS, reactive oxygen species; SOD, superoxide dismutase; Ub, ubiquitin; ATP, adenosine triphosphate).
Paper: Nrf2/ARE Pathway Modulation by Dietary Energy Regulation in Neurological Disorders. Andrea Rodrigues Vasconcelos, et al. Front Pharmacol. 2019;10:33. PMC6369171, FIGURE 1
Pathway figure: Nrf2 signaling in homeostasis and a deregulated environment
